pathway: Miscellaneous

ModelSEED model template for microbial. Each reaction is followed by the functional roles that bring it into a model.

L-Glutamate [outside] + H+ [outside] <=> L-Glutamate [inside] + H+ [inside] (rxn05297; conditional)
  requires: Proton/glutamate symport protein OR Glutamate-aspartate carrier protein